Organism: Clostridium phytofermentans ISDg
Source: RegPrecise 3
Regulator type: RNA regulatory element
Size: 1 genes in 1 operons
Method: comparative genomics reconstruction; positions are relative to the first gene's start codon

Regulated operons:
- ileS. Element: TGTAAAGACGTTGAC... at -380 (score 68.6). Genes: ileS: Isoleucyl-tRNA synthetase (EC 6.1.1.5).

Regulon: T-box(Ile) regulon
Biological process: Amino acid metabolism
Effector: Ile-tRNA
Regulator family: RF00230
Regulog: T-box(Ile) - Clostridiaceae
